Text mining of the figure suggests these Homo sapiens genes: JAK2, STAT1, STAT3, IL6, IL10, SOCS2

Caption: JAK–STAT signaling pathway.Notes: (A) Specific ligands bind to membrane receptors, leading to dimerization, which promotes JAK activation and transphosphorylation, which in turn phosphorylates STAT, prompting its dimerization. STAT dimers enter the nucleus and binds to specific DNA sequences, activating gene expression. (B) In breast cancer, constitutive activation of certain members of the pathway leads to the overexpression of genes that promote growth and apoptosis resistance.
Paper: The crossroads of breast cancer progression: insights into the modulation of major signaling pathways. Fernando J Velloso, et al. Onco Targets Ther. 2017;10:5491-5524. PMC5701508, F4
Pathway figure: JAK–STAT signaling pathway.Notes: (A) Specific ligands bind to membrane receptors, leading to dimerization, which promotes JAK activation and transphosphorylation, which in turn phosphorylates STAT, prompting its dimerization
